Pathway: L-arginine degradation via AST pathway
Organism: Vibrio cholerae serotype O1 (strain ATCC 39315 / El Tor Inaba N16961)

Class: Amino-acid degradation

Sub-pathway: L-glutamate and succinate from L-arginine
Step 4 of 5: N-succinylglutamate 5-semialdehyde dehydrogenase, gene astD (VC_2616), UniProt Q9KNW4, EC 1.2.1.71
  N-succinyl-L-glutamate 5-semialdehyde + NAD(+) + H2O = N-succinyl-L-glutamate + NADH + 2 H(+) [RHEA:10812]
  Evidence for the pathway: by sequence model
Step 5 of 5: Succinylglutamate desuccinylase, gene astE (VC_1242), UniProt Q9KSL4, EC 3.5.1.96
  N-succinyl-L-glutamate + H2O = L-glutamate + succinate [RHEA:15169]
  Cofactors: Zn(2+)
  Function: Transforms N(2)-succinylglutamate into succinate and glutamate.
  Evidence for the pathway: by sequence model
